EC 3.2.1.8: endo-1,4-beta-xylanase

Class: Hydrolases (EC 3.-.-.-) > Glycosylases (EC 3.2.-.-) > Glycosidases, i.e. enzymes hydrolyzing O- and S-glycosyl compounds (EC 3.2.1.-)
Reaction catalysed:
- Endohydrolysis of (1->4)-beta-D-xylosidic linkages in xylans
Pathways recorded on its proteins:
- Glycan degradation; xylan degradation (177)
- Glycan metabolism; hemicellulose degradation (2)
- Glycan metabolism; cellulose degradation (1)

Swiss-Prot proteins (190 in 92 organisms):
- Acetivibrio thermocellus (Hungateiclostridium thermocellum) (Clostridium thermocellum): xynY (P51584)
- Acetivibrio thermocellus (strain ATCC 27405 / DSM 1237 / JCM 9322 / NBRC 103400 / NCIMB 10682 / NRRL B-4536 / VPI 7372) (Clostridium thermocellum): rsgI6 (A3DH97), xynZ (P10478)
- Agaricus bisporus (White button mushroom): xlnA (O60206)
- Alicyclobacillus acidocaldarius subsp. acidocaldarius (strain ATCC 27009 / DSM 446 / BCRC 14685 / JCM 5260 / KCTC 1825 / NBRC 15652 / NCIMB 11725 / NRRL B-14509 / 104-IA) (Bacillus acidocaldarius): celB (C8WQ08)
- Arabidopsis thaliana (Mouse-ear cress): XYN1 (A0A1P8AWH8), XYN2 (O80596), XYN3 (F4JG10), XYN4 (Q680B7), At4g33820 (Q84WT5), XYN5 (A0A1P8B8F8)
- Aspergillus aculeatus: xynIA (O59859)
- Aspergillus awamori (Black koji mold): xynA (P55328)
- Aspergillus clavatus (strain ATCC 1007 / CBS 513.65 / DSM 816 / NCTC 3887 / NRRL 1 / QM 1276 / 107): xlnA (A1CCU0), xlnB (A1CU59), xlnC (A1CHQ0)
- Aspergillus fischeri (strain ATCC 1020 / DSM 3700 / CBS 544.65 / FGSC A1164 / JCM 1740 / NRRL 181 / WB 181) (Neosartorya fischeri): xlnA (A1DJ52), xlnB (A1DNU5), xlnC (A1CX14)
- Aspergillus flavus (strain ATCC 200026 / FGSC A1120 / IAM 13836 / NRRL 3357 / JCM 12722 / SRRC 167): xlnA (B8NKE9), xlnB (B8NJ86), xynF1 (B8NER4), xynF3 (B8NXJ2)
- Aspergillus fumigatus (strain ATCC MYA-4609 / CBS 101355 / FGSC A1100 / Af293) (Neosartorya fumigata): xlnA (Q4WG11), xlnB (Q4WLV2), xlnC (Q0H904)
- Aspergillus fumigatus (strain CBS 144.89 / FGSC A1163 / CEA10) (Neosartorya fumigata): xlnA (B0XXF3), xlnB (B0Y8Q8), xlnC (B0Y6E0)
- Aspergillus kawachii (strain NBRC 4308) (White koji mold) (Aspergillus awamori var. kawachi): xynC (P33557), xynA (P33559), xlnB (P48824)
- Aspergillus nidulans (strain FGSC A4 / ATCC 38163 / CBS 112.46 / NRRL 194 / M139) (Emericella nidulans): xlnA (P55332), xlnB (P55333), xlnC (Q00177)
- Aspergillus niger: XYN4 (Q12550), XYN5 (Q12549), XYN6 (Q6QJ75), xynA (P55329), xlnB (P55330), xlnC (C5J411)
- Aspergillus niger (strain ATCC MYA-4892 / CBS 513.88 / FGSC A1513): XYN5 (A2R4D1), xlnB (A2Q7I0), xlnC (A2QFV7)
- Aspergillus oryzae (strain ATCC 42149 / RIB 40) (Yellow koji mold): xlnA (Q9HFA4), xlnB (P87037), xynF1 (O94163), xynF3 (Q96VB6)
- Aspergillus terreus: xlnC (Q4JHP5)
- Aspergillus terreus (strain NIH 2624 / FGSC A1156): xlnA (Q0CFS3), xlnC (Q0CBM8)
- Aspergillus tubingensis: xynA (P55331)
- Aureobasidium pullulans (Black yeast) (Pullularia pullulans): xynI (Q96TR7), xynII (Q2PGV8), xynA (Q12562)
- Bacillus pumilus (Bacillus mesentericus): xynA (P00694)
- Bacillus subtilis (strain 168): xynA (P18429)
- Bacteroides ovatus: xylI (P49942)
- Botrytis cinerea (Noble rot fungus) (Botryotinia fuckeliana): xyn11A (Q2LMP0)
- Botrytis cinerea (strain B05.10) (Noble rot fungus) (Botryotinia fuckeliana): EIX1 (A0A384JXV5), EIX2 (A0A384K474), xyn11A (B3VSG7)
- Butyrivibrio fibrisolvens: xynA (P23551), xynB (P26223)
- Caldicellulosiruptor saccharolyticus (Caldocellum saccharolyticum): P23557, xynA (P23556)
- Caldicellulosiruptor sp. (strain Rt8B.4): xynA (P40944)
- Cellulomonas fimi: cex (P07986), xynD (P54865)
- Cellvibrio japonicus (Pseudomonas fluorescens subsp. cellulosa): xyn10C (Q59675), xyn11A (Q59674), xyn11B (Q8VP72)
- Cellvibrio japonicus (strain Ueda107) (Pseudomonas fluorescens subsp. cellulosa): xynA (P14768), xynB (P23030)
- Claviceps purpurea (Ergot fungus) (Sphacelia segetum): xyl1 (O74716), xyl2 (O74717)
- Clostridium cellulovorans (strain ATCC 35296 / DSM 3052 / OCM 3 / 743B): engB (P28621)
- Clostridium saccharobutylicum: xynB (P17137)
- Cochliobolus carbonum (Maize leaf spot fungus) (Bipolaris zeicola): XYL1 (Q06562)
- Dictyoglomus sp. (strain B4A): P80718, P80717
- Dictyoglomus thermophilum: xynA (Q12603)
- Drechslerella dactyloides (Nematode-trapping fungus) (Arthrobotrys dactyloides): Dda_3282 (A0AAD6J2M3)
- Fibrobacter succinogenes (strain ATCC 19169 / S85): xynC (P35811)
- Fusarium oxysporum f. sp. lycopersici (strain 4287 / CBS 123668 / FGSC 9935 / NRRL 34936) (Fusarium vascular wilt of tomato): FOXG_17421 (B3A0S5)
- Geobacillus stearothermophilus (Bacillus stearothermophilus): P40943, xynA (P45703), xynA (P45705)
- Gibberella zeae (strain ATCC MYA-4620 / CBS 123657 / FGSC 9075 / NRRL 31084 / PH-1) (Wheat head blight fungus) (Fusarium graminearum): XYL1 (I1RQU5), XYLA (I1S2K3), XYLB (I1RII8), XYLC (I1S3T9), XYLD (I1S3C6)
- Gloeophyllum trabeum (Brown rot fungus) (Agaricus trabeus): P84195
- Halalkalibacterium halodurans (strain ATCC BAA-125 / DSM 18197 / FERM 7344 / JCM 9153 / C-125) (Bacillus halodurans): xynA (P07528)
- Hominimerdicola alba (Ruminococcus albus): celA (P23660)
- Leucocoprinus gongylophorus (Leaf-cutting ant fungus) (Leucoagaricus gongylophorus): Xyn1 (A6YAP7)
- Mycosarcoma maydis (Corn smut fungus) (Ustilago maydis): UMAG_03411 (Q4P902), XYN11A (Q4P0L3)
- Mycothermus thermophilus (Soft-rot fungus) (Humicola insolens): Xyn11A (V9TS54), Xyn11B (A0A0B5JC15), xyn1 (P79046), XYL1 (P55334), xyn2 (Q9HGE1), XynA (M4MGK7), XynB (M4MLB5), XynC (M4MEY9)
- Naganishia albida (Cryptococcus albidus): P07529
- Neocallimastix patriciarum (Rumen fungus): xynS20E (B8YG19), XYNA (P29127), xynB (Q02290), xynC (Q9UV68), xynS20 (A8TGA1)
- Niallia circulans (Bacillus circulans): xlnA (P09850)
- Paecilomyces variotii (Byssochlamys spectabilis): P81536
- Paenibacillus barcinonensis: xyn11E (V9TXH2), xynB (O69231), xynC (O69230)
- Paenibacillus sp: abfA (P0DY88)
- Paenibacillus sp. (strain JDR-2): xynA1 (C6CRV0)
- Penicillium canescens: xylA (Q5S7A8)
- Penicillium chrysogenum (Penicillium notatum): XYLP (P29417), Xyn (Q6PRW6)
- Penicillium citrinum: xynA (Q2PGY1)
- Penicillium digitatum (strain Pd1 / CECT 20795) (Green mold): EIX (K9GHZ3)
- Penicillium oxalicum: xynB (E7EF85)
- Penicillium parvum (Eupenicillium parvum): XYN1 (A0A2U7QU15), XYN3 (A0A2U7R6V5)
- Penicillium simplicissimum (Spicaria simplicissima): P56588
- Phaedon cochleariae (Mustard beetle): O97402
- Phanerodontia chrysosporium (White-rot fungus) (Sporotrichum pruinosum): xynA (Q9HEZ1), xynB (B7SIW1), xynC (B7SIW2)
- Piromyces sp: XYNA (Q12667)
- Pseudobutyrivibrio xylanivorans: xyn11A (P83513)
- Pyricularia grisea (Crabgrass-specific blast fungus) (Magnaporthe grisea): XYL1 (P0CT48), XYL2 (Q01176), XYL3 (Q92244), XYL4 (Q92245), XYL5 (Q8J1Y4), XYL6 (Q8NJ73)
- Pyricularia oryzae (strain 70-15 / ATCC MYA-4617 / FGSC 8958) (Rice blast fungus) (Magnaporthe oryzae): XYL1 (P0CT49), XYL2 (G4MTF8), XYL3 (G4MWS3), XYL4 (G4NA54), XYL5 (G4MLU0), XYL6 (G4MPQ7)
- Rhizopus oryzae (Mucormycosis agent) (Rhizopus arrhizus var. delemar): xyn1 (W0HFK8), xyn2 (W0HJ53)
- Ruminococcus flavefaciens: xynA (P29126), xynD (Q53317)
- Schizophyllum commune (Split gill fungus): XYNA (P35809)
- Streptomyces coelicolor (strain ATCC BAA-471 / A3(2) / M145): xlnC (Q9RI72)
- Streptomyces lividans: xlnA (P26514), xlnB (P26515), xlnC (P26220)
- Streptomyces sp: xynAS9 (B4XVN1), xynBS9 (D7EZJ3)
- Talaromyces funiculosus (Fruitlet core rot fungus) (Penicillium funiculosum): xynB (Q8J0K5), xynC (Q9HFH0), xynD (Q5ZNB1)
- Talaromyces purpureogenus (Soft rot fungus) (Penicillium purpureogenum): XynA (Q9P8J1), xynB (Q96W72)
- Thermoanaerobacterium saccharolyticum: xynA (P36917)
- Thermoascus aurantiacus: XYNA (P23360)
- Thermobacillus xylanilyticus: xynA (O69261)
- Thermoclostridium stercorarium (Clostridium stercorarium): xynB (P40942), xynA (Q8GJ44), xynA (P33558)
- Thermomyces lanuginosus (Thermophilic fungus) (Humicola lanuginosa): XYNA (O43097)
- Thermotoga maritima (strain ATCC 43589 / DSM 3109 / JCM 10099 / NBRC 100826 / MSB8): xynA (Q60037)
- Thermotoga neapolitana: xynA (Q60042), xynB (Q60041)
- Trichoderma harzianum (Hypocrea lixii): Xyn2 (B5A7N4), P48793
- Trichoderma reesei (strain ATCC 56765 / BCRC 32924 / NRRL 11460 / VTT-D-86271 / Rut C-30) (Hypocrea jecorina): xyn1 (P36218), xyn2 (P36217), xyn3 (A0A024SIB3)
- Trichoderma reesei (strain QM6a) (Filamentous fungus) (Hypocrea jecorina): TRIREDRAFT_74223 (G0R947), xyn2 (G0RUP7), xyn3 (G0RA32)
- Trichoderma viride (Hypocrea rufa): EIX (Q9UVF9)
- Verticillium dahliae (strain VdLs.17 / ATCC MYA-4575 / FGSC 10137) (Verticillium wilt): EIX1 (G2X4G0), EIX2 (G2X0L1), EIX3 (G2X8M4), EIX4 (G2X5X8), EIX5 (G2X4G1)
- Verticillium longisporum (Verticillium dahliae var. longisporum): EIX3 (A0A0G4KL96)
- Xylanibacter ruminicola (Prevotella ruminicola): xynA (P48789)
- Xylanibacter ruminicola (strain ATCC 19189 / DSM 19721 / CIP 105475 / JCM 8958 / 23) (Prevotella ruminicola): xyn10D-fae1A (D5EY13)
